# Toluene and xylene degradation (pae00622)

Organism: Pseudomonas aeruginosa PAO1
Source: PAMDB

## Metabolites
Acetaldehyde; Acetyl-CoA; Coenzyme A; Hydrogen ion; NAD; NADH; Pyruvic acid; Water